Organism: Saccharomyces cerevisiae S288C
EC: 6.1.1.7
Location: Cytoplasm
General function: Involved in nucleotide binding
Specific function: Catalyzes the attachment of alanine to tRNA(Ala) in a two-step reaction:alanine is first activated by ATP to form Ala- AMP and then transferred to the acceptor end of tRNA(Ala). Also edits incorrectly charged tRNA(Ala) via its editing domain

Reactions:
Adenosine triphosphate + L-Alanine + tRNA(Ala) => Adenosine monophosphate + Pyrophosphate + Ala-tRNA(Ala)

Metabolites:
Adenosine monophosphate; Adenosine triphosphate; L-Alanine; Pyrophosphate

Gene Ontology:
Component: cell part; intracellular part; cytoplasm
Function: ligase activity; binding; nucleoside binding; purine nucleoside binding; nucleic acid binding; adenyl nucleotide binding; alanine-tRNA ligase activity; adenyl ribonucleotide binding; ATP binding; ligase activity, forming carbon-oxygen bonds; ligase activity, forming aminoacyl-tRNA and related compounds; catalytic activity; aminoacyl-tRNA ligase activity; nucleotide binding
Process: macromolecule metabolic process; cellular macromolecule metabolic process; RNA metabolic process; ncRNA metabolic process; biosynthetic process; tRNA metabolic process; tRNA aminoacylation; tRNA aminoacylation for protein translation; macromolecule biosynthetic process; cellular macromolecule biosynthetic process; translation; alanyl-tRNA aminoacylation; metabolic process

References:
PMID 8896263, PMID 9169874, PMID 14562106, PMID 17563356, PMID 18407956

Protein: Alanyl-tRNA synthetase, cytoplasmic (ALA1, YOR335C, UniProt P40825); also called Alanine--tRNA ligase, AlaRS